meobentine
Canis lupus familiaris, Comparative Toxicogenomics Database, MeSH C032896

Effects on cell and tissue processes:
- meobentine results in decreased regulation of heart rate, in Heart (PMID 2434745)
